# FOSL1 (FOS like 1, AP-1 transcription factor subunit)

Organism: Homo sapiens
Source: HTRIdb
Content: experimentally verified transcription factor binding to human genes, grouped by technique and paper

Electrophoretic Mobility Shift Assay, PMID 10406964 (1):
CLU

Electrophoretic Mobility Shift Assay, PMID 10816578 (1):
IVL

Electrophoretic Mobility Shift Assay, PMID 11234878 (1):
PLAUR

Electrophoretic Mobility Shift Assay, PMID 11912197 (1):
GCLC

Electrophoretic Mobility Shift Assay, PMID 12622720 (1):
- MMP12 (matrix metallopeptidase 12)
